A KEGG ortholog group

Functional classification:
  KEGG Orthology (KO) > Brite Hierarchies > Protein families: genetic information processing > DNA repair and recombination proteins
  DNA repair and recombination proteins > Eukaryotic type > DSBR (double strand breaks repair) > HR (homologous recombination) > Other HR factors

Name of this ortholog: hepatoma-derived growth factor-related protein 2
KEGG ortholog K25065
Symbol: HDGFL2

Genes in model organisms:
  Homo sapiens (human): HDGFL2
  Mus musculus (house mouse): Hdgfl2
  Rattus norvegicus (rat): Hdgfl2
  Danio rerio (zebrafish): hdgfl2

References:
  Thakar K et al. Interaction of HRP-2 isoforms with HDGF: chromatin binding of a specific heteromer. FEBS J 279:737-51 (2012) doi:10.1111/j.1742-4658.2011.08464.x
